Left side:
- 1,2,3-tri-(9Z-octadecenoyl)-glycerol [triolein]: CHEBI:53753; formula C57H104O6, charge 0; SMILES CCCCCCCC/C=C\CCCCCCCC(=O)OCC(COC(=O)CCCCCCC/C=C\CCCCCCCC)OC(=O)CCCCCCC/C=C\CCCCCCCC
- H2O [water]: CHEBI:15377; formula H2O, charge 0; SMILES O
Right side:
- 2,3-di-(9Z)-octadecenoyl-sn-glycerol [2,3-dioleoyl-sn-glycerol]: CHEBI:75824; formula C39H72O5, charge 0; SMILES CCCCCCCC/C=C\CCCCCCCC(=O)OC[C@@H](CO)OC(=O)CCCCCCC/C=C\CCCCCCCC
- (9Z)-octadecenoate [oleate]: CHEBI:30823; formula C18H33O2, charge -1; SMILES CCCCCCCC/C=C\CCCCCCCC(=O)[O-]
- H(+) [hydron]: CHEBI:15378; formula H, charge 1; SMILES [H+]
Reaction SMILES (left to right): CCCCCCCC/C=C\CCCCCCCC(=O)OCC(COC(=O)CCCCCCC/C=C\CCCCCCCC)OC(=O)CCCCCCC/C=C\CCCCCCCC.[H]O[H]>>CCCCCCCC/C=C\CCCCCCCC(=O)OC[C@@H](CO)OC(=O)CCCCCCC/C=C\CCCCCCCC.CCCCCCCC/C=C\CCCCCCCC(=O)[O-].[H+]
Status: approved, chemically balanced.

Enzymes curated in Swiss-Prot (9 proteins, 5 organisms):
- Mus musculus (Mouse): Lipc, Hepatic triacylglycerol lipase (P27656; physiological direction left-to-right; by similarity); Pnpla2, Patatin-like phospholipase domain-containing protein 2 (Q8BJ56; physiological direction left-to-right; experimental; PMID:23066022)
- Rattus norvegicus (Rat): Lipc, Hepatic triacylglycerol lipase (P07867; physiological direction left-to-right; experimental; PMID:1531641, PMID:7074125); Pnpla2, Patatin-like phospholipase domain-containing protein 2 (P0C548; physiological direction left-to-right; by similarity)
- Bos taurus (Bovine): PNPLA2, Patatin-like phospholipase domain-containing protein 2 (Q2KI18; physiological direction left-to-right; by similarity); LIPC, Hepatic triacylglycerol lipase (Q3SZ79; physiological direction left-to-right; by similarity)
- Homo sapiens (Human): LIPC, Hepatic triacylglycerol lipase (P11150; physiological direction left-to-right; by similarity); PNPLA2, Patatin-like phospholipase domain-containing protein 2 (Q96AD5; physiological direction left-to-right; by similarity)
- Oryctolagus cuniculus (Rabbit): LIPC, Hepatic triacylglycerol lipase (O46559; physiological direction left-to-right; by similarity)

Literature: PMID:23066022, PMID:8448074, PMID:1531641, PMID:5076762, PMID:1158882

These participants make up RHEA:38391: 1,2,3-tri-(9Z-octadecenoyl)-glycerol + H2O = 2,3-di-(9Z)-octadecenoyl-sn-glycerol + (9Z)-octadecenoate + H(+)
Gene Ontology function: GO:0004806 triacylglycerol lipase activity
Specific form of: a triacyl-sn-glycerol + H2O = a 2,3-diacyl-sn-glycerol + a fatty acid + H(+) (RHEA:38499); 1,2,3-tri-(9Z-octadecenoyl)-glycerol + H2O = di-(9Z)-octadecenoylglycerol + (9Z)-octadecenoate + H(+) (RHEA:38575)
